Heatr6: innate immunity interactions
Curated in InnateDB. Organism: Mus musculus.

Rela interacts with Heatr6 (physical association; Heatr6 dna). chromatin immunoprecipitation assay, macrophage, bone marrow, PMID 23932714